Glycolysis in Taxus baccata (English yew)

Class: Carbohydrate degradation

Sub-pathway: pyruvate from D-glyceraldehyde 3-phosphate
Step 1 of 5: Glyceraldehyde-3-phosphate dehydrogenase, cytosolic, UniProt Q41595, EC 1.2.1.12
  D-glyceraldehyde 3-phosphate + phosphate + NAD(+) = (2R)-3-phospho-glyceroyl phosphate + NADH + H(+) [RHEA:10300]
  Location: Cytoplasm
  Function: Key enzyme in glycolysis that catalyzes the first step of the pathway by converting D-glyceraldehyde 3-phosphate (G3P) into 3-phospho-D-glyceroyl phosphate. Essential for the maintenance of cellular ATP levels and carbohydrate metabolism (By similarity).
